EPO receptor signaling
Homo sapiens pathway, WikiPathways WP581
Classified as: oxidative phosphorylation pathway; erythropoietin signaling pathway

The erythropoietin receptor is a 66 kDa peptide and is a member of the cytokine receptor family. The receptor is tyrosine phosphorylated upon binding by erythropoietin and associates with and activates the tyrosine kinase, JAK2, which activates different intracellular pathways including: Ras/MAP kinase, phosphatidylinositol 3-kinase and STAT transcription factors. The stimulated erythropoietin receptor appears to have a role in erythroid cell survival. Defects in the erythropoietin receptor may produce erythroleukemia and familial erythrocytosis. Source: Wikipedia

This pathway is based on ScienceSlides.

Proteins on this pathway have targeted assays available via the CPTAC Assay Portal

How the pathway is wired:
- EPO leads to EPOR
- PTP (PTPRU) inhibits JAK2
- JAK2 leads to P; P (2xSTAT1 complex)
- P (GRB2:RAF1:SOS1:IRS2:JAK2:IRS1:RASA1 complex) leads to MEK1 (MAP2K1)
- P leads to P; P (STAT5B:STAT5A complex)
- SOCS1:CISH complex inhibits JAK2
- P leads to P; P (2xSTAT3 complex)

Members (26): EPOR, JAK2, SRC, PIK3CG, GRB2, EPO, SHC1, PDK1, STAT1, MAPK3, MAP2K1, MAP2K2, AKT1, MAPK1, SOCS1, STAT5B, CISH, STAT5A, STAT3, PTPRC, PTPRU, RAF1, SOS1, IRS2, IRS1, RASA1

References:
- Lacombe C et al. (1999) The molecular biology of erythropoietin. Nephrol Dial Transplant. PMID 10334664
- Zhu Y et al. (1994) The molecular physiology of erythropoietin and the erythropoietin receptor. Curr Opin Hematol. PMID 9371269